Hepcidin (gene HAMP, UniProt P81172, HMDBP02508, locus 19q13.1); also called Hepc20, Hepc25, Hepcidin-20, Hepcidin-25, LEAP-1, Liver-expressed antimicrobial peptide 1, PLTR, Putative liver tumor regressor

Organism: Homo sapiens
Location: Secreted
General function: Involved in cellular iron ion homeostasis
Specific function: Has strong antimicrobial activity against E.coli ML35P N.cinerea and weaker against S.epidermidis, S.aureus and group b streptococcus bacteria. Active against the fungus C.albicans. No activity against P.aeruginosa
Domains: Hepcidin (PF06446)

Associated metabolites
Fe2+

Gene Ontology
Component: extracellular region
Process: biological regulation; regulation of biological quality; homeostatic process; chemical homeostasis; ion homeostasis; cellular ion homeostasis; cellular cation homeostasis; cellular di-, tri-valent inorganic cation homeostasis; cellular iron ion homeostasis

References
PMID 15489334, PMID 12975309, PMID 15057824, PMID 14633868, PMID 11113131, PMID 11034317, PMID 12010514, PMID 12138110, PMID 19553669, PMID 12915468, PMID 14630809, PMID 14670915, PMID 15099344